AJUBA-PRMT5-SNAI1 complex
Homo sapiens, CORUM

When AJUBA, SNAIL, and PRMT5 are coexpressed, a significant amount of the PRMT5 protein is relocated to the nucleus and colocalizes with nuclear SNAIL and AJUBA.The AJUBA-PRMT5-SNAI1 complex binds to the endogenous promoter of E-cadherin and downregulates E-cadherin gene expression. The AJUBA protein functions as an adaptor to bridge SNAIL and PRMT5 proteins.

Synonyms: SNAIL-AJUBA-PRMT5 complex
Functions: transcription repressor complex
Cell line: HEK293 cells
Purification: anti tag coimmunoprecipitation; fluorescence microscopy
Reference: PMID 18347060

Subunits (3):
- AJUBA (ajuba LIM protein): LIM domain-containing protein ajuba
- PRMT5 (protein arginine methyltransferase 5): Protein arginine N-methyltransferase 5
- SNAI1 (snail family transcriptional repressor 1): Zinc finger protein SNAI1
